L-amino acid:L-amino acid ligase (ADP-forming)
KEGG reaction R07642

Equation:
ATP + L-Amino acid + L-Amino acid <=> ADP + Orthophosphate + L-Aminoacyl-L-amino acid

Compounds:
* ATP (C00002, C10H16N5O13P3)
* ADP (C00008, C10H15N5O10P2)
* Orthophosphate (C00009, H3PO4)
* L-Amino acid (C00151, C2H4NO2R)
* L-Aminoacyl-L-amino acid (C16116, C4H6N2O3R2)

Substrate-product pairs:
* ATP / ADP (RC00002)
* L-Amino acid / L-Aminoacyl-L-amino acid (RC00064)
* L-Amino acid / L-Aminoacyl-L-amino acid (RC00141)
